Category: HIAT;MFS;SLC
Organism: Homo sapiens
Source: Almen2009, classes

Members (3):
- MFSD10, MFSD14A, MFSD14B